tRNA-dihydrouridine(20) synthase [NAD(P)(+)]
Rhea reaction RHEA:53336

Enzyme classification: EC 1.3.1.91, tRNA-dihydrouridine(20) synthase [NAD(P)(+)]
Equation: 5,6-dihydrouridine(20) in tRNA + NADP(+) = uridine(20) in tRNA + NADPH + H(+)
Left side:
- 5,6-dihydrouridine(20) in tRNA: GENERIC:13534; reactive part 5,6-dihydrouridine 5'-phosphate residue (CHEBI:74443, position 20)
- NADP(+) [NADP(3−)]: CHEBI:58349; formula C21H25N7O17P3, charge -3; SMILES NC(=O)c1ccc[n+]([C@@H]2O[C@H](COP(=O)([O-])OP(=O)([O-])OC[C@H]3O[C@@H](n4cnc5c(N)ncnc54)[C@H](OP(=O)([O-])[O-])[C@@H]3O)[C@@H](O)[C@H]2O)c1
Right side:
- uridine(20) in tRNA: GENERIC:13533; reactive part UMP residue (CHEBI:65315, position 20)
- NADPH [NADPH(4−)]: CHEBI:57783; formula C21H26N7O17P3, charge -4; SMILES NC(=O)C1=CN([C@@H]2O[C@H](COP(=O)([O-])OP(=O)([O-])OC[C@H]3O[C@@H](n4cnc5c(N)ncnc54)[C@H](OP(=O)([O-])[O-])[C@@H]3O)[C@@H](O)[C@H]2O)C=CC1
- H(+) [hydron]: CHEBI:15378; formula H, charge 1; SMILES [H+]
Reaction SMILES (left to right): *O[C@H]1[C@@H](O)[C@H](N2CCC(=O)NC2=O)O[C@@H]1COP(*)(=O)[O-].NC(=O)C1=CC=C[N+]([C@@H]2O[C@H](COP(=O)([O-])OP(=O)([O-])OC[C@H]3O[C@@H](N4C=NC5=C4N=CN=C5N)[C@H](OP(=O)([O-])[O-])[C@@H]3O)[C@@H](O)[C@H]2O)=C1>>*O[C@H]1[C@@H](O)[C@H](N2C=CC(=O)NC2=O)O[C@@H]1COP(*)(=O)[O-].NC(=O)C1=CN([C@@H]2O[C@H](COP(=O)([O-])OP(=O)([O-])OC[C@H]3O[C@@H](N4C=NC5=C4N=CN=C5N)[C@H](OP(=O)([O-])[O-])[C@@H]3O)[C@@H](O)[C@H]2O)C=CC1.[H+]
Status: approved, chemically balanced.
Gene Ontology function: GO:0017150 tRNA dihydrouridine synthase activity
Cross-references: MetaCyc RXN-12456
Specific form of: a 5,6-dihydrouridine in tRNA + NADP(+) = a uridine in tRNA + NADPH + H(+) (RHEA:23624)

Enzymes curated in Swiss-Prot (27 proteins, 27 organisms):
- Homo sapiens (Human): DUS2, tRNA-dihydrouridine(20) synthase [NAD(P)+]-like (Q9NX74; physiological direction right-to-left; experimental; PMID:26429968, PMID:30149704, PMID:38680565, PMID:34798057)
- Saccharomyces cerevisiae (strain ATCC 204508 / S288c) (Baker's yeast): SMM1, tRNA-dihydrouridine(20) synthase [NAD(P)+] (P53720; physiological direction right-to-left; experimental; PMID:12003496)
- Escherichia coli (strain K12): dusA, tRNA-dihydrouridine(20/20a) synthase (P32695; curator inference; PMID:11983710, PMID:22123979)
- Escherichia coli O157:H7: dusA, tRNA-dihydrouridine(20/20a) synthase (Q8X5V6; by sequence model)
- Escherichia coli O6:H1 (strain CFT073 / ATCC 700928 / UPEC): dusA, tRNA-dihydrouridine(20/20a) synthase (Q8FB30; by sequence model)
- Haemophilus ducreyi (strain 35000HP / ATCC 700724): dusA, tRNA-dihydrouridine(20/20a) synthase (Q7VNV2; by sequence model)
- Haemophilus influenzae (strain ATCC 51907 / DSM 11121 / KW20 / Rd): dusA, tRNA-dihydrouridine(20/20a) synthase (P44794; by sequence model)
- Mus musculus (Mouse): Dus2, tRNA-dihydrouridine(20) synthase [NAD(P)+]-like (Q9D7B1; physiological direction right-to-left; by similarity)
- Pasteurella multocida (strain Pm70): dusA, tRNA-dihydrouridine(20/20a) synthase (Q9CL29; by sequence model)
- Pseudomonas aeruginosa (strain ATCC 15692 / DSM 22644 / CIP 104116 / JCM 14847 / LMG 12228 / 1C / PRS 101 / PAO1): dusA, tRNA-dihydrouridine(20/20a) synthase (Q9I048; by sequence model)
- Pseudomonas putida (strain ATCC 47054 / DSM 6125 / CFBP 8728 / NCIMB 11950 / KT2440): dusA, tRNA-dihydrouridine(20/20a) synthase (Q88KX0; by sequence model)
- Pseudomonas syringae pv. tomato (strain ATCC BAA-871 / DC3000): dusA, tRNA-dihydrouridine(20/20a) synthase (Q884G7; by sequence model)
- Salmonella typhi: dusA, tRNA-dihydrouridine(20/20a) synthase (Q8Z1T1; by sequence model)
- Salmonella typhimurium (strain LT2 / SGSC1412 / ATCC 700720): dusA, tRNA-dihydrouridine(20/20a) synthase (Q8ZKH4; by sequence model)
- Schizosaccharomyces pombe (strain 972 / ATCC 24843) (Fission yeast): dus2, tRNA-dihydrouridine(20) synthase [NAD(P)+] (O74731; physiological direction right-to-left; curator inference; PMID:34798057)
- Shewanella oneidensis (strain ATCC 700550 / JCM 31522 / CIP 106686 / LMG 19005 / NCIMB 14063 / MR-1): dusA, tRNA-dihydrouridine(20/20a) synthase (Q8EAJ0; by sequence model)
- Shigella flexneri: dusA, tRNA-dihydrouridine(20/20a) synthase (Q7UBC5; by sequence model)
- Synechocystis sp. (strain ATCC 27184 / PCC 6803 / Kazusa): dus2, tRNA-dihydrouridine(20/20a) synthase (P72872; by sequence model)
- Thermus thermophilus (strain ATCC 27634 / DSM 579 / HB8): dus, tRNA-dihydrouridine(20/20a) synthase (Q5SMC7; by sequence model)
- Vibrio cholerae serotype O1 (strain ATCC 39315 / El Tor Inaba N16961): dusA, tRNA-dihydrouridine(20/20a) synthase (Q9KUX9; by sequence model)
- Vibrio parahaemolyticus serotype O3:K6 (strain RIMD 2210633): dusA, tRNA-dihydrouridine(20/20a) synthase (Q87L85; by sequence model)
- Vibrio vulnificus (strain CMCP6): dusA, tRNA-dihydrouridine(20/20a) synthase (Q8CWK7; by sequence model)
- Xanthomonas campestris pv. campestris (strain ATCC 33913 / DSM 3586 / NCPPB 528 / LMG 568 / P 25): dusA, tRNA-dihydrouridine(20/20a) synthase (Q8P3X4; by sequence model)
- Xanthomonas citri pv. citri (strain 306): dusA, tRNA-dihydrouridine(20/20a) synthase (Q8PFF8; by sequence model)
- Xylella fastidiosa (strain 9a5c): dusA, tRNA-dihydrouridine(20/20a) synthase (Q9PGB5; by sequence model)
- Xylella fastidiosa (strain Temecula1 / ATCC 700964): dusA, tRNA-dihydrouridine(20/20a) synthase (Q87AY2; by sequence model)
- Yersinia pestis: dusA, tRNA-dihydrouridine(20/20a) synthase (Q8ZJ14; by sequence model)

Literature: PMID:22123979, PMID:12003496, PMID:19139092, PMID:14970222, PMID:11983710, PMID:15994936
